PPM1B (Homo sapiens): relations recorded in PhosphoSitePlus

PPM1B has its phosphorylation controlled by PRKACA [PMID 23312004, 23756813, 23911959, 24719451, 27251275].